Pathway figure: Core signaling pathways regulating cancer stem cell (CSC) properties
Paper: Cancer stem cells in personalized therapy: mechanisms, microenvironment crosstalk, and therapeutic vulnerabilities. Ling Yin, et al. Front Cell Dev Biol. 2025;13(NA). PMC12344368, F1
Possible Homo sapiens genes, matched automatically to the figure's text: APC, PTCH1, SMO, MTOR
Possible Mus musculus genes, matched automatically to the figure's text: Apc, Ptch1, Smo, Smad4, Mtor

Caption: Core signaling pathways regulating cancer stem cell (CSC) properties. Illustrated pathways (WNT/β-catenin, Hedgehog, Notch, JAK-STAT, TGF-β/SMAD, PI3K/AKT/mTOR) govern CSC self-renewal, survival, metastasis, and therapy resistance. Each pathway modulates: Proliferation (WNT/β-catenin, Hedgehog, Notch), Survival/Apoptosis evasion (PI3K/AKT/mTOR, JAK-STAT), Metastasis (TGF-β/SMAD, JAK-STAT), Stemness maintenance (Cross-talk between all pathways)
